Complex: Dynein-2 complex, cytoplasmic
Species: Homo sapiens
Database: CORUM
Functions: cilium; smoothened signaling pathway; intraciliary retrograde transport; intraciliary transport
Disease: Defects in the function of primary cilia lead to a cohort of human diseases known as the ciliopathies; among these, mutations in components of the dynein-2 complex cause Jeune syndrome, short rib polydactyly type III and asphyxiating thoracic dystrophy.
Cell line: RPE1 cells
Purification: coimmunoprecipitation
Reference: PMID 25205765

Subunits (12):
- DYNC2H1 (dynein cytoplasmic 2 heavy chain 1): Cytoplasmic dynein 2 heavy chain 1
- DYNC2I1 (dynein 2 intermediate chain 1): Cytoplasmic dynein 2 intermediate chain 1
- DYNC2I2 (dynein 2 intermediate chain 2): Cytoplasmic dynein 2 intermediate chain 2
- DYNC2LI1 (dynein cytoplasmic 2 light intermediate chain 1): Cytoplasmic dynein 2 light intermediate chain 1
- DYNLL1 (dynein light chain LC8-type 1): Dynein light chain 1, cytoplasmic
- DYNLL2 (dynein light chain LC8-type 2): Dynein light chain 2, cytoplasmic
- DYNLRB1 (dynein light chain roadblock-type 1): Dynein light chain roadblock-type 1
- DYNLRB2 (dynein light chain roadblock-type 2): Dynein light chain roadblock-type 2
- DYNLT1 (dynein light chain Tctex-type 1): Dynein light chain Tctex-type 1
- DYNLT2B (dynein light chain Tctex-type 2B): Dynein light chain Tctex-type protein 2B
- DYNLT3 (dynein light chain Tctex-type 3): Dynein light chain Tctex-type 3
- NUDCD3 (NudC domain containing 3): NudC domain-containing protein 3
